# solute carrier family 9 (sodium/hydrogen exchanger), member 5
KEGG ortholog K14723
Symbol: SLC9A5, NHE5

## Functional classification
  KEGG Orthology (KO) > Brite Hierarchies > Protein families: signaling and cellular processes > Transporters
  Transporters > Solute carrier family (SLC) > SLC9: Na+/H+ exchanger

## Genes in model organisms
  Homo sapiens (human): SLC9A5
  Mus musculus (house mouse): Slc9a5
  Rattus norvegicus (rat): Slc9a5
  Danio rerio (zebrafish): slc9a5

## Cross-references
  GO: 0015385
  TC: 2.A.36.1

## References
  Brett CL et al. Evolutionary origins of eukaryotic sodium/proton exchangers. Am J Physiol Cell Physiol 288:C223-39 (2005) doi:10.1152/ajpcell.00360.2004
